RHOXF2B (Homo sapiens): relations recorded in Comparative Toxicogenomics Database

RHOXF2B is affected by cobalt dichloride [PMID 22941251]; perfluorooctane-1-sulfonic acid [PMID 25812627]; perfluorooctanoic acid [PMID 25812627]; valproic acid [PMID 29154799].